Curated chemical-gene interactions, Comparative Toxicogenomics Database
Organism: Mus musculus

The compound results in increased expression of:
- Cyp7a1 (PMID 15629111)

Effects on cell and tissue processes:
- [1,3-butadiene affects C21-steroid hormone metabolic process] which results in decreased abundance of the compound, in Lung (PMID 34648870)

Compound: Hydroxycholesterols (MeSH D006888)
